NRAS (Homo sapiens): relations recorded in NCI Pathway Interaction Database
These relations were computed from reaction records, so a cited paper may support only one of the underlying steps.

NRAS catalyses a step that follows the step catalysed by PIP5K1A [PMID 1652056, 7982920, 8052307, 8632828, 9029085, 9307042 and 25 more]; PIP5K1B [PMID 1652056, 7982920, 8052307, 8632828, 9029085, 9307042 and 30 more]; PIP5K1C [PMID 1652056, 7982920, 8052307, 8632828, 9029085, 9307042 and 30 more].